Chlorpyrifos
Oncorhynchus kisutch, Comparative Toxicogenomics Database, MeSH D004390

Chlorpyrifos results in increased expression of mRNA:
- AK6, CYP1A1, EIF4A3, PAIP2, POLR2H, PTGES3, TPMT (PMID 26494550)

Chlorpyrifos results in decreased expression of mRNA:
- CGRRF1, DNM1L, HSP90AA1 (PMID 26494550)

Chlorpyrifos results in decreased activity of protein:
- ACHE (PMID 19337507)

Interactions in context:
- Carbaryl promotes the reaction [Chlorpyrifos results in decreased activity of ACHE protein] (PMID 19337507)
- Carbofuran promotes the reaction [Chlorpyrifos results in decreased activity of ACHE protein] (PMID 19337507)
- Chlorpyrifos promotes the reaction [Carbofuran results in decreased activity of ACHE protein] (PMID 19337507)
- Chlorpyrifos promotes the reaction [Diazinon results in decreased activity of ACHE protein] (PMID 19337507)
- Chlorpyrifos promotes the reaction [Malathion results in decreased activity of ACHE protein] (PMID 19337507)
- Chlorpyrifos results in increased activity of [Carbaryl results in decreased activity of ACHE protein] (PMID 19337507)
- Diazinon promotes the reaction [Chlorpyrifos results in decreased activity of ACHE protein] (PMID 19337507)
- Malathion promotes the reaction [Chlorpyrifos results in decreased activity of ACHE protein] (PMID 19337507)
- [Malathion co-treated with Chlorpyrifos] results in decreased expression of AK6 mRNA (PMID 26494550)
- [Malathion co-treated with Chlorpyrifos] results in decreased expression of CGRRF1 mRNA (PMID 26494550)
- [Malathion co-treated with Chlorpyrifos] results in decreased expression of CYP1A1 mRNA (PMID 26494550)
- [Malathion co-treated with Chlorpyrifos] results in decreased expression of DNM1L mRNA (PMID 26494550)
- [Malathion co-treated with Chlorpyrifos] results in decreased expression of EIF4A3 mRNA (PMID 26494550)
- [Malathion co-treated with Chlorpyrifos] results in decreased expression of MXRA8 mRNA (PMID 26494550)
- [Malathion co-treated with Chlorpyrifos] results in increased expression of NFKB2 mRNA (PMID 26494550)
- [Malathion co-treated with Chlorpyrifos] results in decreased expression of PAIP2 mRNA (PMID 26494550)
- [Malathion co-treated with Chlorpyrifos] results in decreased expression of POLR2H mRNA (PMID 26494550)
- [Malathion co-treated with Chlorpyrifos] results in decreased expression of PRSS27 mRNA (PMID 26494550)
- [Malathion co-treated with Chlorpyrifos] results in decreased expression of PTGES3 mRNA (PMID 26494550)
- [Malathion co-treated with Chlorpyrifos] results in decreased expression of PYGM mRNA (PMID 26494550)
- [Malathion co-treated with Chlorpyrifos] results in decreased expression of SOD2 mRNA (PMID 26494550)
- [Malathion co-treated with Chlorpyrifos] results in decreased expression of SSR4 mRNA (PMID 26494550)
- [Malathion co-treated with Chlorpyrifos] results in decreased expression of TPMT mRNA (PMID 26494550)

Effects on cell and tissue processes:
- [Malathion co-treated with Chlorpyrifos] results in decreased aerobic respiration, in Olfactory Receptor Neurons, Mitochondria (PMID 26494550)
- [Malathion co-treated with Chlorpyrifos] results in decreased olfactory learning, in Olfactory Receptor Neurons (PMID 26494550)
